Organism: Bos taurus
Type: enzyme
EC: 1.1.-.-
General function: Lipid transport and metabolism
Specific function: Putative oxidoreductase.

## Associated metabolites
NADP; NAD

Protein: Dehydrogenase/reductase SDR family member 12 (gene DHRS12, UniProt A6QP05, BMDBP01013)